Synaptic signaling pathways associated with autism spectrum disorder (ASD)
Autism throughout genetics: Perusal of the implication of ion channels. Marwa Daghsni, et al. Brain Behav. 2018 Aug;8(8):e00978. PMC6085908, Figure 1

Synaptic signaling pathways associated with autism spectrum disorder (ASD). Alterations in the mechanistic target of rapamycin complex (mTOR) are considered risk factors for ASD. mTOR is activated by Rheb‐GTP. Upstream of Rheb is the tuberous sclerosis complex (TSC1–TSC2). TSC2 contains a GTPase‐activating protein (GAP) domain that converts Rheb from GTP‐bound form to its inactive GDP‐bound form. Several upstream signaling pathways ranging from PI3K–AKT, Ras–ERK, LKB1–AMPK and Wnt–GSK3β pathways, positively or negatively regulate mTOR signaling. (AMPK, AMP‐activated protein kinase; ERK, extracellular signal‐regulated kinase; GSK3β, glycogen synthase kinase 3β; and PI3K, phosphoinositide 3‐kinase). The mTOR pathway is also regulated by the brain‐derived neurotrophic factor (BDNF) which binds to the tropomyosin‐related kinase B (TRKB). BDNF plays a key role in the development and the plasticity of the central nervous system and it is considered a risk factor for ASD because increased levels of BDNF concentration have been observed in the serum and brain of patients with ASD. PI3K is also regulated by the synaptic protein SHANK, which is associated with metabotropic glutamate receptors type 1 (mGluR1) via the neuronal scaffolding protein HOMER1. The mTOR complex is a key modulator of protein synthesis by direct phosphorylation of 4E‐binding proteins (4E‐BPs) and activation of the ribosomal subunit S6 kinase (S6Ks), which in turn phosphorylate translation initiation factors. Thus, mTOR blocks the activation of cell autophagy and promotes cell proliferation, growth, and differentiation. The activity of the proteasome is also regulated by neuronal activity. The expression of UBE3A is increased through the transcription factor MEF2 and regulates the degradation of ARC protein, which promotes the internalization of AMPA‐R and regulates excitatory synapse development. Variations in the neuronal L‐type Ca2+ channel α subunit CACNA1C have been associated with Timothy syndrome and with ASD. In addition, Ca2+/calmodulin‐dependent protein kinases are associated with components of the neuronal complex including the fragile X mental retardation protein (FMRP) and its protein interaction CYFIP1, which also consider candidate genes in ASD. UBE3A: ubiquitin–protein ligase E3A; MEF2: myocyte‐specific enhancer factor 2; ARC: activity‐regulated cytoskeleton‐associated protein; AMPR: AMPA receptors; CYFIP1: cytoplasmic FMRP‐interacting protein 1

Candidate Homo sapiens genes, from OCR of the figure and alias matching: BDNF, CACNA1C, HOMER1, SYNGAP1, ARC, NF1, UBE3A, PTEN, GSK3B, TSC1, TSC2, RHEB, MTOR, EIF4E
